Reaction: H2O + trans-1,2-Dimethylstyrene 7,8-oxide <-> 2-Phenylpropane-1,2-diol (SABIO-RK)
MetaNetX Reaction: MNXR172801

Homo sapiens: soluble epoxide hydrolase (EC 3.3.2.10). Source: Human liver cytosolic epoxide hydrolases (PMID 3169021).
  - H2O + trans-1,2-Dimethylstyrene 7,8-oxide => 2-Phenylpropane-1,2-diol; tissue liver; rate law Michaelis-Menten; Vmax 3.967e-09 mol s^-1 g^-1, Km(trans-1,2-Dimethylstyrene 7,8-oxide) 0.000473 M